Reaction: H2O + 3-Nitrophenyl-alpha-D-N-acetylneuraminic acid <-> N-Acetylneuraminate + 3-Nitrophenol (SABIO-RK)

Micromonospora viridifaciens: exo-alpha-sialidase (EC 3.2.1.18), nedA (Q02834). Source: Bacterial and viral sialidases: contribution of the conserved active site glutamate to catalysis (PMID 22133027).
  H2O + 3-Nitrophenyl-alpha-D-N-acetylneuraminic acid => N-Acetylneuraminate + 3-Nitrophenol
  values for mutant E260C, pH 5.25, 25.0 °C: Km(3-Nitrophenyl-alpha-D-N-acetylneuraminic acid) 5.1e-06 M, kcat(3-Nitrophenyl-alpha-D-N-acetylneuraminic acid) 0.218 s^-1, kcat/Km(3-Nitrophenyl-alpha-D-N-acetylneuraminic acid) 4.3e+04 M^-1 s^-1
  values for mutant E260D, pH 5.25, 25.0 °C: kcat/Km(3-Nitrophenyl-alpha-D-N-acetylneuraminic acid) 1.058e+05 M^-1 s^-1